Pathway figure: Shared MAPK cascade components signal to three distinct endpoints
Paper: Mitogen-Activated Protein Kinases with Distinct Requirements for Ste5 Scaffolding Influence Signaling Specificity in Saccharomyces cerevisiae . Laura J. Flatauer, et al. Mol Cell Biol. 2005 Mar;25(5):1793-1803. PMC549360, F1

Caption: (A) Shared MAPK cascade components signal to three distinct endpoints. See the text for details. Shared components (Ste11MEKK, Ste7MEK, and Kss1MAPK) are shown in yellow. Nutrient limitation (starvation) is known to activate the invasive growth program, but whether this or some other signal is transmitted by the MAPK cascade is unknown. Whatever this signal is, it appears to be relayed by the Msb2 protein (). (B and C) Models for how the Ste5 scaffold protein may promote signaling specificity. The active, phosphorylated Ste11 and Ste7 isoforms are indicated by an asterisk. (B) By the selective recognition of mating components, Ste5 enhances signaling within the mating pathway. Also, Ste5 may sequester its bound components and prevent them from straying into other pathways. (C) Ste5 may act as a sequestering barrier to protect mating components, particularly Fus3MAPK, from Ste11MEKK or Ste7MEK activated by other pathways.
